# (-)-baclofen
Type: synthetic organic

Targets:
1. GABAB1 [Gabbr1] (agonist, full agonist; pIC50 4.4-4.6; rat; PMID 9069281)
2. GABAB receptor [Gabbr1|Gabbr2|Kctd8|Kctd12|Kctd16] (agonist, full agonist; pIC50 8.5; rat)